ACACB (Acetyl-CoA carboxylase 2, O00763), Homo sapiens
======================================================

Lipid metabolism enzyme curated in SwissLipids (SLP:000000730). Curated reactions: 1.

- acetyl-CoA + ATP + bicarbonate => ADP + phosphate + malonyl-CoA + H+ [RHEA:11309]